hydroquinone
Pimephales promelas, Comparative Toxicogenomics Database, MeSH C031927

Effects on cell and tissue processes:
- hydroquinone results in increased lipid oxidation, in Tissues (PMID 27750016)
- [hydroquinone results in increased lipid oxidation] which results in increased abundance of Malondialdehyde, in Tissues (PMID 27750016)
